Pathway: AMP biosynthesis via de novo pathway
Organism: Nitrosomonas europaea (strain ATCC 19718 / CIP 103999 / KCTC 2705 / NBRC 14298)

Class: Purine metabolism

Sub-pathway: AMP from IMP
Step 1 of 2: Adenylosuccinate synthetase, gene purA (NE1281), UniProt Q82V29, EC 6.3.4.4
  IMP + L-aspartate + GTP = N(6)-(1,2-dicarboxyethyl)-AMP + GDP + phosphate + 2 H(+) [RHEA:15753]
  Cofactors: Mg(2+)
  Location: Cytoplasm
  Function: Plays an important role in the de novo pathway of purine nucleotide biosynthesis. Catalyzes the first committed step in the biosynthesis of AMP from IMP.
  Evidence for the pathway: by sequence model
